MNXR134045: thyroxine 5'-deiodinase

Reaction: 3,3',5'-triiodothyronine + Reduced acceptor = iodide + 3,3'-diiodothyronine + Acceptor
Not balanced or not checked.
Compounds:
- 3,3',5'-triiodothyronine (MNXM1102092; chebi:28774), C15H12I3NO4, charge 0, SMILES NC(CC1=CC(I)=C(OC2=CC(I)=C(O)C(I)=C2)C=C1)C(=O)O
- Reduced acceptor (MNXM1102420; sabiorkM:3063)
- iodide (MNXM1371248; chebi:16382), I, charge -1, SMILES [I-]
- 3,3'-diiodothyronine (MNXM732210; chebi:35430), C15H13I2NO4, charge 0, SMILES NC(CC1=CC(I)=C(OC2=CC=C(O)C(I)=C2)C=C1)C(=O)O
- Acceptor (MNXM8975; keggC:C00028)
EC numbers: 1.21.99.4 (thyroxine 5'-deiodinase)

The same reaction in each source database:
- SABIO-RK 9839: Reduced acceptor + 3,3',5'-Triiodothyronine = H+ + I- + Acceptor + 3,3'-Diiodothyronine
